Reaction: 4-(gamma-L-glutamylamino)butanoyl-[acp],reduced-FMN:oxygen oxidoreductase
KEGG reaction R08908

Equation:
4-(gamma-L-Glutamylamino)butanoyl-[acp] + Reduced FMN + Oxygen <=> 4-(gamma-L-Glutamylamino)-(2S)-2-hydroxybutanoyl-[acp] + FMN + H2O

Compounds:
H2O (C00001, H2O)
Oxygen (C00007, O2)
FMN (C00061, C17H21N4O9P)
Reduced FMN (C01847, C17H23N4O9P)
4-(gamma-L-Glutamylamino)butanoyl-[acp] (C18008, C9H15N2O4SR)
4-(gamma-L-Glutamylamino)-(2S)-2-hydroxybutanoyl-[acp] (C18009, C9H15N2O5SR)

Substrate-product pairs:
FMN / Reduced FMN (RC00126)
4-(gamma-L-Glutamylamino)butanoyl-[acp] / 4-(gamma-L-Glutamylamino)-(2S)-2-hydroxybutanoyl-[acp] (RC02402)

Pathways:
Neomycin, kanamycin and gentamicin biosynthesis (map00524)
Biosynthesis of secondary metabolites (map01110)

Enzymes:
4-(gamma-L-glutamylamino)butanoyl-[BtrI acyl-carrier protein] monooxygenase (EC 1.14.14.13)

Orthologs:
4-(gamma-L-glutamylamino)butanoyl-[BtrI acyl-carrier protein] monooxygenase (btrO, K13561)

Cross-references:
RHEA: 53963
